One subsystem of Ankrah2021 - Genome scale metabolic model of Drosophila gut microbe Acetobacter fabarum (BioModels MODEL2002040002), a genome-scale metabolic model of Acetobacter fabarum: 9 reactions and 10 genes.

1. Aspartate kinase, EC 2.7.2.4
   L-Aspartate + ATP ⇌ 4-Phospho-L-aspartate + ADP  (cytoplasm)
   Genes: HK20_01070 or HK20_09840

2. Aspartate-semialdehyde dehydrogenase, EC 1.2.1.11
   4-Phospho-L-aspartate + H+ + NADPH ⇌ L-Aspartate 4-semialdehyde + NADP+ + Phosphate  (cytoplasm)
   Genes: HK20_07210

3. Dihydrodipicolinate synthase, EC 4.2.1.52
   L-Aspartate 4-semialdehyde + Pyruvate → 2,3-Dihydrodipicolinate + 2 H2O + H+  (cytoplasm)
   Genes: HK20_01405

4. Dihydrodipicolinate reductase (NADPH), EC 1.17.1.8
   2,3-Dihydrodipicolinate + H+ + NADPH → NADP+ + 2,3,4,5-Tetrahydrodipicolinate  (cytoplasm)
   Genes: HK20_03315

5. Tetrahydrodipicolinate succinylase, EC 2.3.1.117
   H2O + Succinyl-CoA + 2,3,4,5-Tetrahydrodipicolinate → CoA + N-Succinyl-2-L-amino-6-oxoheptanedioate  (cytoplasm)
   Genes: HK20_09845

6. Succinyldiaminopimelate transaminase, EC 2.6.1.17
   L-Glutamate + N-Succinyl-2-L-amino-6-oxoheptanedioate ⇌ 2-Oxoglutarate + N-Succinyl-LL-2,6-diaminoheptanedioate  (cytoplasm)
   Genes: HK20_10125

7. Succinyl-diaminopimelate desuccinylase, EC 3.5.1.18
   H2O + N-Succinyl-LL-2,6-diaminoheptanedioate → LL-2,6-Diaminoheptanedioate + Succinate  (cytoplasm)
   Genes: HK20_09850

8. Diaminopimelate epimerase, EC 5.1.1.7
   LL-2,6-Diaminoheptanedioate ⇌ meso-2,6-Diaminoheptanedioate  (cytoplasm)
   Genes: HK20_02215

9. Diaminopimelate decarboxylase, EC 4.1.1.20
   meso-2,6-Diaminoheptanedioate + H+ → CO2 + L-Lysine  (cytoplasm)
   Genes: HK20_10555

Subsystem: Lysine biosynthesis